Compound: Coumestrol diacetate
KEGG compound C15095
Also called: 3,9-Diacetoxy-6H-benzofuro[3,2-c][1]benzopyran-6-one

[Properties]
Formula: C19H12O7
Exact mass: 352.0583
Mol weight: 352.2944

[Cross-references]
CAS: 35826-57-4
PubChem: 17396092
ChEBI: 79614
NIKKAJI: J2.792.629K
